MNXR150903: reaction in the MetaNetX namespace

Reaction: hexadecanoyl-CoA + a soluble [acyl-carrier protein] = CoA + O-(S-hexadecanoylpantetheine-4'-phosphoryl)-L-serine residue
Mass and charge balanced.
Compounds:
- hexadecanoyl-CoA (MNXM1106160; chebi:57379), C37H62N7O17P3S, charge -4, SMILES CCCCCCCCCCCCCCCC(=O)SCCNC(=O)CCNC(=O)[C@H](O)C(C)(C)COP(=O)([O-])OP(=O)([O-])OC[C@H]1O[C@@H](N2C=NC3=C2N=CN=C3N)[C@H](O)[C@@H]1OP(=O)([O-])[O-]
- a soluble [acyl-carrier protein] (MNXM740695; metacycM:ACP), C14H25N3O8PS*2, charge -1, SMILES [*]N[C@@H](COP(=O)([O-])OCC(C)(C)[C@@H](O)C(=O)NCCC(=O)NCCS)C([*])=O
- CoA (MNXM727276; chebi:57287), C21H32N7O16P3S, charge -4, SMILES CC(C)(COP(=O)([O-])OP(=O)([O-])OC[C@H]1O[C@@H](N2C=NC3=C2N=CN=C3N)[C@H](O)[C@@H]1OP(=O)([O-])[O-])[C@@H](O)C(=O)NCCC(=O)NCCS
- O-(S-hexadecanoylpantetheine-4'-phosphoryl)-L-serine residue (MNXM728537; chebi:78483), C30H55N3O9PS*2, charge -1, SMILES [*]N[C@@H](COP(=O)([O-])OCC(C)(C)[C@@H](O)C(=O)NCCC(=O)NCCSC(=O)CCCCCCCCCCCCCCC)C([*])=O
EC numbers: 2.3.1

The same reaction in each source database:
- MetaCyc RXN3O-9780: a palmitoyl-[acp] + coenzyme A => palmitoyl-CoA + a soluble [acyl-carrier protein]
